Pathway: pyridoxal 5'-phosphate salvage
Organism: Neisseria gonorrhoeae (strain ATCC 700825 / FA 1090)

Class: Cofactor metabolism

Sub-pathway: pyridoxal 5'-phosphate from pyridoxamine 5'-phosphate
Step 1 of 1: Pyridoxine/pyridoxamine 5'-phosphate oxidase, gene pdxH (NGO_0658), UniProt Q5F8V2, EC 1.4.3.5
  pyridoxamine 5'-phosphate + O2 + H2O = pyridoxal 5'-phosphate + H2O2 + NH4(+) [RHEA:15817]
  pyridoxine 5'-phosphate + O2 = pyridoxal 5'-phosphate + H2O2 [RHEA:15149]
  Cofactors: FMN
  Function: Catalyzes the oxidation of either pyridoxine 5'-phosphate (PNP) or pyridoxamine 5'-phosphate (PMP) into pyridoxal 5'-phosphate (PLP).
  Evidence for the pathway: by sequence model

Sub-pathway: pyridoxal 5'-phosphate from pyridoxine 5'-phosphate
Step 1 of 1: Pyridoxine/pyridoxamine 5'-phosphate oxidase, gene pdxH (NGO_0658), UniProt Q5F8V2, EC 1.4.3.5
  pyridoxamine 5'-phosphate + O2 + H2O = pyridoxal 5'-phosphate + H2O2 + NH4(+) [RHEA:15817]
  pyridoxine 5'-phosphate + O2 = pyridoxal 5'-phosphate + H2O2 [RHEA:15149]
  Cofactors: FMN
  Evidence for the pathway: by sequence model
